Organism: Mus musculus
EC: 4.2.1.11
Specific function: Has neurotrophic and neuroprotective properties on a broad spectrum of central nervous system (CNS) neurons. Binds, in a calcium-dependent manner, to cultured neocortical neurons and promotes cell survival (By similarity).
Domains: Enolase_C (PF00113), Enolase_N (PF03952)

Reactions
reaction R00658 (experimental data)

Pathways
Biosynthesis of amino acids (map01230); Carbon metabolism (map01200); glycolysis; Glycolysis / Gluconeogenesis (map00010); HIF-1 signaling pathway (map04066); RNA degradation (map03018)

Gene Ontology
Biological process: regulation of vacuole fusion, non-autophagic; glycolysis
Cellular component: neuron projection; cell cortex region; synaptic membrane; photoreceptor inner segment; phosphopyruvate hydratase complex; myelin sheath; cytosol; perikaryon; neuronal cell body; membrane raft; cell surface; growth cone; cytoplasm; membrane; plasma membrane
Molecular function: magnesium ion binding; protein-containing complex binding; phosphopyruvate hydratase activity; identical protein binding; enzyme binding

References
PMID 15489334, PMID 21183079, PMID 9445485

Protein: Gamma-enolase (gene ENO2, UniProt P17183, HMDBP13146); also called 2-phospho-D-glycerate hydro-lyase, Enolase 2, Neural enolase, Neuron-specific enolase, NSE